Cyrib (MGI:MGI:1923520)
Organism: Mus musculus
Type: Gene Ontology causal activity model

Annotated activities:
- Cyrib has protein binding; input Rabl2; occurs in testis [PMID 23055941]
Other statements:
- Cyrib (located in cilium) [PMID 22326026]